Pathway: UDP-N-acetyl-alpha-D-glucosamine biosynthesis
Organism: Corynebacterium jeikeium (strain K411)

Class: Nucleotide-sugar biosynthesis

Sub-pathway: N-acetyl-alpha-D-glucosamine 1-phosphate from alpha-D-glucosamine 6-phosphate (route II)
Step 2 of 2: Bifunctional protein GlmU, gene glmU (jk1492), UniProt Q4JU42, EC 2.7.7.23, 2.3.1.157
  alpha-D-glucosamine 1-phosphate + acetyl-CoA = N-acetyl-alpha-D-glucosamine 1-phosphate + CoA + H(+) [RHEA:13725]
  N-acetyl-alpha-D-glucosamine 1-phosphate + UTP + H(+) = UDP-N-acetyl-alpha-D-glucosamine + diphosphate [RHEA:13509]
  Cofactors: Mg(2+)
  Location: Cytoplasm
  Evidence for the pathway: by sequence model

Sub-pathway: UDP-N-acetyl-alpha-D-glucosamine from N-acetyl-alpha-D-glucosamine 1-phosphate
Step 1 of 1: Bifunctional protein GlmU, gene glmU (jk1492), UniProt Q4JU42, EC 2.7.7.23, 2.3.1.157
  alpha-D-glucosamine 1-phosphate + acetyl-CoA = N-acetyl-alpha-D-glucosamine 1-phosphate + CoA + H(+) [RHEA:13725]
  N-acetyl-alpha-D-glucosamine 1-phosphate + UTP + H(+) = UDP-N-acetyl-alpha-D-glucosamine + diphosphate [RHEA:13509]
  Cofactors: Mg(2+)
  Location: Cytoplasm
  Evidence for the pathway: by sequence model
